Kinetic measurements of one enzymatic reaction
Homo sapiens: carboxylesterase (EC 3.1.1.1).
  - forward direction; rate law Michaelis-Menten; pH 7.4, 37 °C; Km(trans-Permethrin) 2.066e-05 ± 2.95e-06 M, concentration(unknown compound) 0.5 mg/ml, concentration(trans-Permethrin) 5e-06 to 0.0001 M, Vmax 1.867e-08 ± 8.333e-10 mol s^-1 g^-1
  - forward direction; rate law Competitive inhibition; recombinant; pH 7.4, 37 °C; concentration(trans-Permethrin) 5e-05 M, concentration(2-Chloro-3,4-dimethoxybenzil) 1e-09 to 0.0001 M, Ki(2-Chloro-3,4-dimethoxybenzil) 1.9e-07 ± 7e-08 M
  - forward direction; rate law Michaelis-Menten; pH 7.4, 37 °C; Vmax 2.25e-08 ± 1.433e-08 mol s^-1 g^-1, concentration(unknown compound) 0.5 mg/ml, concentration(trans-Permethrin) 5e-06 to 0.0001 M, Km(trans-Permethrin) 1.79e-05 ± 7.4e-06 M
Homo sapiens: carboxylesterase (EC 3.1.1.1), CES1 (P23141). Source: Hydrolytic metabolism of pyrethroids by human and other mammalian carboxylesterases (PMID 16387282).
  - forward direction; tissue liver; inhibited by 2-Chloro-3,4-dimethoxybenzil; rate law Competitive inhibition; recombinant; pH 7.4, 37 °C; Ki(2-Chloro-3,4-dimethoxybenzil) 6.86e-06 ± 4.28e-06 M, concentration(2-Chloro-3,4-dimethoxybenzil) 1e-09 to 0.0001 M, concentration(trans-Permethrin) 5e-05 M
Homo sapiens: acetylcholinesterase (EC 3.1.1.7).
  - forward direction; pH 7.4, 37 °C; kcat 0.0001333 s^-1
Homo sapiens: cholinesterase (EC 3.1.1.8).
  - forward direction; pH 7.4, 37 °C; kcat 3.333e-05 s^-1
Mus musculus: carboxylesterase (EC 3.1.1.1).
  - forward direction; rate law Michaelis-Menten; pH 7.4, 37 °C; Vmax 2.85e-08 ± 1.833e-09 mol s^-1 g^-1, concentration(trans-Permethrin) 5e-06 to 0.0001 M, concentration(unknown compound) 0.5 mg/ml, Km(trans-Permethrin) 2.095e-05 ± 3.78e-06 M
Rattus norvegicus: carboxylesterase (EC 3.1.1.1).
  - forward direction; rate law Michaelis-Menten; pH 7.4, 37 °C; concentration(unknown compound) 0.004 to 0.1 mg/ml, concentration(trans-Permethrin) 5e-06 to 0.0001 M, kcat 0.03817 ± 0.006333 s^-1, kcat/Km(trans-Permethrin) 5667 M^-1 s^-1, Km(trans-Permethrin) 6.74e-06 ± 5.39e-06 M
  - forward direction; rate law Michaelis-Menten; pH 7.4, 37 °C; kcat/Km(trans-Permethrin) 2533 M^-1 s^-1, concentration(unknown compound) 0.004 to 0.1 mg/ml, concentration(trans-Permethrin) 5e-06 to 0.0001 M, kcat 0.02483 ± 0.0045 s^-1, Km(trans-Permethrin) 9.8e-06 ± 4.64e-06 M
  - forward direction; rate law Michaelis-Menten; pH 7.4, 37 °C; Km(trans-Permethrin) 1.916e-05 ± 3.24e-06 M, Vmax 2.233e-08 ± 4.5e-09 mol s^-1 g^-1, concentration(unknown compound) 0.5 mg/ml, concentration(trans-Permethrin) 5e-06 to 0.0001 M
Sphingobium wenxiniae: pyrethroid hydrolase (EC 3.1.1.88), pytH (C0LA90). Source: Cloning of a novel pyrethroid-hydrolyzing carboxylesterase gene from Sphingobium sp. strain JZ-1 and characterization of the gene product (PMID 19581484).
  - forward direction; rate law Michaelis-Menten; recombinant; pH 7.5, 37 °C; kcat 3.03 ± 0.15 s^-1, Km(trans-Permethrin) 6.2e-08 ± 2e-09 M, kcat/Km(trans-Permethrin) 4.89e+07 ± 2.44e+06 M^-1 s^-1

Reaction: H2O + trans-Permethrin <-> 3-Phenoxybenzyl alcohol + trans-Dichlorochrysanthemic acid (SABIO-RK)